Caption: The autophagy pathway. mTOR is the fulcrum for autophagic initiation, inhibiting autophagy during cellular metabolic satiety. [] Inhibition of mTOR triggers autophagy. The activated ULK complex translocates from the cytosol to the endoplasmic reticulum (ER), initiating phagophore formation. [] The PI3K complex is recruited to the ER and phosphatidylinositol 3-phosphate (PI3P) is generated. [] PI3P-binding proteins (WIPI1, WIPI2, DFCP1, and Alfy) are recruited to nucleation sites, expanding the phagophore. [, ] Phagophore maturation requires two ubiquitin-like conjugation complexes, ATG12-ATG5-ATG16L1 and MAP1LC3 A/B/C-GABARAPs, to form the autophagosome. [] Specific cargo, such as virulence factors, adhere to the luminal LC3. On completion, the ATG12-ATG5-ATG16L1 complex dissociates from the autophagosome, and this autophagosome fuses with the lysosome to form the autolysosome. [, ] The contents are then degraded through lysosomal hydrolases. [] mTOR, mammalian target of rapamycin; LC3, microtubule-associated protein light chain 3; ULK, Unc-51 like autophagy activating kinase; ULK complex—made of ULK1/2, ATG13, FIP200, and ATG101
Paper: Immunity-related GTPase IRGM at the intersection of autophagy, inflammation, and tumorigenesis. Apeksha Bharatgiri Goswami, et al. Inflamm Res. 2022 Jun 14 ;71(7-8):785-795. PMC9192921, F1
Pathway figure: Immunity-related GTPase IRGM at the intersection of autophagy, inflammation, and tumorigenesis
